Organism: Homo sapiens

Regulation collected from pathway and interaction resources:
1. GDF1 (Embryonic growth/differentiation factor 1) acts on [this complex] [CellChatDB; PMID 17287255]
2. GDF3 (Growth/differentiation factor 3) acts on [this complex] [CellChatDB; PMID 17287255]
3. NODAL (Nodal homolog) acts on [this complex] [CellChatDB, CellPhoneDB; PMID 17287255]

Intercellular roles and location: cell surface, plasma membrane, receptor, transmembrane

Target: ACVR1B+ACVR2B+CFC1
Identifier: complex of P0CG37_P36896_Q13705